Tubocurarine
Musca domestica, Comparative Toxicogenomics Database, MeSH D014403

Interactions in context:
- Tubocurarine affects the reaction [gamma-Aminobutyric Acid binds to and results in increased activity of HISCL1 protein] (PMID 27139242)
- Tubocurarine inhibits the reaction [Histamine results in increased activity of HISCL1 protein] (PMID 27139242)
